Regulator: Tandospirone citrate
Type: chemical
Organism: Homo sapiens
Identifier: CHEBI:32182

Targets:
Tandospirone citrate (chemical) up-regulates the activity of HTR1A by chemical activation. PMID 9760039